Possible Homo sapiens genes, matched automatically to the figure's text: EGF, EGFR, KRAS

Caption: Role of normal and mutated KRAS protein in the regulation of the signalling pathway associated with EGFR activation
Paper: Genetic and immune factors underlying the efficacy of cetuximab and panitumumab in the treatment of patients with metastatic colorectal cancer. Paweł Adam Krawczyk, et al. Contemp Oncol (Pozn). 2014;18(1):7-16. PMC4037996, F2
Pathway figure: Role of normal and mutated KRAS protein in the regulation of the signalling pathway associated with EGFR activation
